Events in order:
1. Molecular initiating event: Increase, Glucocorticoid receptor activation [molecular level]
2. Key event: Decrease, Acyl-CoA dehydrogenases [molecular level]
3. Key event: Decreased, Mitochondrial Fatty Acid Beta Oxidation [molecular level]
4. Key event: Accumulation, Triglyceride [cellular level]
5. Adverse outcome: Increase, Liver steatosis [organ level]

Causal links:
- Increase, Glucocorticoid receptor activation leads to Decrease, Acyl-CoA dehydrogenases (adjacent)
- Decrease, Acyl-CoA dehydrogenases leads to Decreased, Mitochondrial Fatty Acid Beta Oxidation (adjacent)
- Decreased, Mitochondrial Fatty Acid Beta Oxidation leads to Accumulation, Triglyceride (adjacent)
- Accumulation, Triglyceride leads to Increase, Liver steatosis (adjacent)

Name: Glucocorticoid Receptor activation leading to hepatic steatosis
Adverse outcome pathway 318, AOP-Wiki. Short name: GR activation leading to hepatic steatosis

Regulatory relevance (Increase, Liver steatosis):
Steatosis is a regulatory endpoint and has been used as an endpoint in many US EPA assessments, including IRIS assessments.